MNXR156077: Enoyl-CoA hydratase (22:1(2E))

Reaction: 3-hydroxydocosanoyl-CoA (MNXM1091782) = (2E)-docosenoyl-CoA (MNXM1092902) + H2O (WATER)
Not balanced or not checked.
Compounds:
- 3-hydroxydocosanoyl-CoA (MNXM1091782; biggM:3hdocoscoa)
- (2E)-docosenoyl-CoA (MNXM1092902; biggM:docos2coa)
- H2O (WATER; mnx:WATER), H2O, charge 0, SMILES [H]O[H]

The same reaction in each source database:
- BiGG ECH221_2E_x (Enoyl-CoA hydratase (22:1(2E))): 3-hydroxydocosanoyl-CoA = H2O H2O + (2E)-docosenoyl-CoA
